MNXR154513: reaction in the MetaNetX namespace

Reaction: 4-aminoimidazole (MNXM1092486) + H2O (WATER) = 4-imidazolone (MNXM1093216) + NH4(+) (MNXM729302)
Not balanced or not checked.
Compounds:
- 4-aminoimidazole (MNXM1092486; chebi:16607), C3H5N3, charge 0, SMILES NC1=CNC=N1
- H2O (WATER; mnx:WATER), H2O, charge 0, SMILES [H]O[H]
- 4-imidazolone (MNXM1093216; biggM:i4mzo)
- NH4(+) (MNXM729302; chebi:28938), H4N, charge 1, SMILES [H][N+]([H])([H])[H]

The same reaction in each source database:
- BiGG AI4AH: Ammonium + 4-imidazolone = H+ + H2O H2O + 4-aminoimidazole
